# Fibroblast growth factor receptor 1-4

Organism: Homo sapiens

## Subunits
Basic fibroblast growth factor receptor 1 (FGFR1, UniProt P11362), EC 2.7.10.1. Receptor for basic fibroblast growth factor. Receptor for FGF23 in the presence of KL. A shorter form of the receptor could be a receptor for FGF1 (aFGF)
Fibroblast growth factor receptor 2 (FGFR2, UniProt P21802), EC 2.7.10.1. Receptor for acidic and basic fibroblast growth factors
Fibroblast growth factor receptor 3 (FGFR3, UniProt P22607), EC 2.7.10.1. Receptor for acidic and basic fibroblast growth factors. Preferentially binds FGF1
Fibroblast growth factor receptor 4 (FGFR4, UniProt P22455), EC 2.7.10.1. Receptor for acidic fibroblast growth factor. Does not bind to basic fibroblast growth factor. Binds FGF19
Beta-klotho (KLB, UniProt Q86Z14). Contributes to the transcriptional repression of cholesterol 7-alpha-hydroxylase (CYP7A1), the rate-limiting enzyme in bile acid synthesis. Probably inactive as a glycosidase. Increases the ability of FGFR1 and FGFR4 to bind FGF21 (By similarity).

## Regulation
Fibroblast growth factor 19 activates (+) Fibroblast growth factor receptor 1-4